One subsystem of Zymomonas mobilis ZM4 (BioModels BIOMD0000001088), a genome-scale metabolic model of Zymomonas mobilis: 4 reactions and 3 genes.
The model assigns no subsystems; reactions are grouped by the KEGG pathway of their KEGG reaction, so a group may be only a fragment of its pathway.

1. glucose-6-phosphate isomerase, EC 5.3.1.9
   alpha-D-Glucose 6-phosphate ⇌ 2 H+;Hydron + beta-D-Fructose 6-phosphate  (cytoplasm)
   Genes: P28718
   KEGG R02740; MetaNetX MNXR00000

2. glucose-1-phosphate adenylyltransferase, EC 2.7.7.27
   ATP; Adenosine 5'-triphosphate + H+;Hydron + D-Glucose 1-phosphate; alpha-D-Glucose 1-phosphate; Cori ester; D-Glucose alpha-1-phosphate → Diphosphate; Diphosphoric acid; Pyrophosphate; Pyrophosphoric acid; PPi + ADP-glucose; Adenosine diphosphoglucose  (cytoplasm)
   Genes: Q5NR77
   KEGG R00948; MetaNetX MNXR100243

3. Glycogen synthase, EC 2.4.1.21
   ADP-glucose; Adenosine diphosphoglucose → ADP; Adenosine 5'-diphosphate + H+;Hydron + Glycogen  (cytoplasm)
   KEGG R02421; MetaNetX MNXR135166

4. UDPglucose 6-dehydrogenase, EC 1.1.1.22
   H2O;Water + 2 NAD+; NAD; Nicotinamide adenine dinucleotide; DPN; Diphosphopyridine nucleotide; Nadide; beta-NAD+ + UDP-glucose; UDPglucose; UDP-D-glucose; Uridine diphosphate glucose; UDP-alpha-D-glucose → 2 NADH; DPNH; Reduced nicotinamide adenine dinucleotide + 3 H+;Hydron + UDP-glucuronate; UDPglucuronate; UDP-D-glucuronate; UDP-alpha-D-glucuronate  (cytoplasm)
   Genes: Q5NPB7
   KEGG R00286; MetaNetX MNXR105063

Subsystem: Starch and sucrose metabolism